Possible Homo sapiens genes, matched automatically to the figure's text: IGFBP3, TNF, TIMP3, LRP1

Caption: Schematic model illustrating how IGFBP-3 proteins regulate the TNF-α and apoptosis pathway in REC: Right. IGFBP-3 proteins transcriptionally activate c-Jun/TIMP-3 expression, which is responsible for TACE inhibition. The absence of JunB and c-Jun leads to an increase in TACE activity, followed by increased levels of TNF-α; Left. IGFBP-3 decreases TNFR-2 levels, which signals through LRP1, inhibiting TRADD and caspase 8 and REC apoptosis.
Paper: IGFBP-3 inhibits TNF-α production and TNFR-2 signaling to protect against Retinal Endothelial Cell Apoptosis. Qiuhua Zhang, et al. Microvasc Res. ;95:76-81. PMC4346193, F5
Pathway figure: Schematic model illustrating how IGFBP-3 proteins regulate the TNFA and apoptosis pathway in REC: Right
